Automatic matches of the figure's words to Homo sapiens gene names (unchecked): ATM, CAD, ENDOG, CASP3, STAT3
Automatic matches of the figure's words to Mus musculus gene names (unchecked): Atm, Cad, Endog, Casp3, Stat3

Caption: An illustration of spontaneous DNA double strand break induction and their roles in maintaining the stemness and tumorigenicity of cancer cells. Mitochondrial permeability changes in cancer cells allow spontaneous, sub-lethal activation of the apoptotic cascade that includes the cytoplasmic leakage of cytochrome c, caspase-3 activation, CAD activation, and EndoG nuclear translocation. The presence of spontaneous DNA double strand breaks activates ATM, a key player in DNA damage repair pathway. Phosphorylated ATM activates NF-κB and Stat3, two factors well known to the maintenance of tumorigenicity and stemness of cancer cells. Adapted from ref. .
Paper: Novel roles of apoptotic caspases in tumor repopulation, epigenetic reprogramming, carcinogenesis, and beyond. Ruya Zhao, et al. Cancer Metastasis Rev. 2018 Sep;37(2-3):227-236. PMC6204284, F2
Pathway figure: An illustration of spontaneous DNA double strand break induction and their roles in maintaining the stemness and tumorigenicity of cancer cells
